SMARCA2: pathway-derived functional interactions
Reactome functional interaction network. Organism: Homo sapiens.

- SMARCA2 acts on [activation, catalysis] CCND1.
- SMARCA2 acts on [activation] CDK4, COPRS.
- SMARCA2 acts on [catalysis, same complex, shared input] TCF7L1, TCF7L2.
- SMARCA2 acts on [catalysis] AXIN1, EN1, EN2, H3-3A, H3C1, H3C15, H4C1, MMP7, MYC, MYCL, MYCN, PPARD, TBXT.
- SMARCA2 inhibits (-) and is acted on by [activation, inhibition] E2F1, E2F2, E2F3, TFDP1.
- SMARCA2 is acted on by [expression control] PBX3.
- SMARCA2 is functionally linked, without direction, to [same complex, same reaction, shared input] PRMT5, WDR77.
- SMARCA2 is functionally linked, without direction, to [same complex, shared input] ACTB, ACTL6A, ACTL6B, ARID1A, ARID1B, ARID2, BCL11A, BCL11B, BCL7A, BCL7B, BCL7C, BCL9, BICRA, BICRAL, BRD7, BRD9, C19ORF84, CBFB, CEBPA, CEBPB, CEBPD, CHD3, CHD4, CREBBP, CTNNB1, DNMT3A, DNMT3L, DPF1, DPF2, DPF3, E2F4, EP300, HDAC1, HDAC2, LEF1, MBD3, MITF, MTA1, MTA2, MTA3, PHF10, PIWIL4, PYGO1, PYGO2, RB1, RBBP4, RBBP7, RUNX1, SMAD1, SMAD4, SMARCB1, SMARCC1, SMARCC2, SMARCD1, SMARCD2, SMARCD3, SMARCE1, SPOCD1, SS18, SS18L1.
- SMARCA2 is functionally linked, without direction, to [same complex] PBRM1.
- SMARCA2 is functionally linked, without direction, to [same reaction] AR, IRF4, PIM1, SND1, USF1, ZMIZ2.
- SMARCA2 is functionally linked, without direction, to [shared input] CDK2, SMARCA4.
- SMARCA2 is inhibited by (-) [inhibition, same reaction] MYB.